Antimycin A
Danio rerio, Comparative Toxicogenomics Database, MeSH D000968

Effects on cell and tissue processes:
- Antimycin A results in decreased embryo development, in Embryo, Nonmammalian (PMID 22560901)
